Caption: Regulation of Pten-dependent pyrimidine metabolism by I3C in prostate of Pten KO mice (a) Metabolite enrichment analysis based on I3C diet in Pten KO mice. Color coded compounds within the pathway: light blue represents metabolites that are not in the data and are used as background for enrichment analysis; other colors (varying from yellow to red) represent the metabolites that are in the data with different levels of significance. (b) Expression of pyrimidine metabolism metabolites in prostate tissues of different experimental groups is shown as mean ± SEM. *adjusted p < 0.05, **adjusted p < 0.01
Paper: Dietary phytochemical indole-3-carbinol regulates metabolic reprogramming in mouse prostate tissue. Rebecca Mary Peter, et al. Pharm Res. 2025 Feb 4;42(2). PMC11880055, F4
Pathway figure: Pten-dependent pyrimidine metabolism by I3C in prostate of Pten KO mice (a) Metabolite enrichment analysis based on I3C diet in Pten KO mice
